Regulon: Crp regulon
Organism: Shewanella oneidensis MR-1
Source: RegPrecise 3
Regulator type: Transcription factor
Regulation mode: repressor (activator)
Size: 286 genes in 150 operons
Method: comparative genomics reconstruction; positions are relative to the first gene's start codon
Biological process: Carbon catabolism
Effector: Cyclic 3',5'-AMP
Regulator family: CRP
Regulator locus tag: SO0624
Regulog: Crp - Shewanellaceae

Regulated operons:
Operon yniC
  Sites: AAGTATGAATCAGGTCACACTC at -302 (score 3.9); TAACGAAATGCTTTTCACAGTA at -118 (score 3.8)
  yniC (SO0431): 2-deoxyglucose-6-phosphate hydrolase YniC
Operon SO3421
  Site: AAACGAGAGTTAAATCACACTT at -244 (score 4.2)
  SO3421: b-type cytochrome, putative
Operon ccmA-ccmB-ccmC-ccmD-ccmE
  Site: TTTTGTGATTAGAATCTCAGCA at -222 (score 4.2)
  ccmA (SO0263): ABC transporter involved in cytochrome c biogenesis, ATPase component CcmA
  ccmB (SO0262): ABC transporter involved in cytochrome c biogenesis, CcmB subunit
  ccmC (SO0261): cytochrome c-type biogenesis protein CcmC, putative heme lyase for CcmE
  ccmD (SO0260): cytochrome c-type biogenesis protein CcmD, interacts with CcmCE
  ccmE (SO0259): cytochrome c-type biogenesis protein CcmE, heme chaperone
Operon cadC-SO0937
  Site: TTTATTGATGTAATTCACAGAT at -117 (score 4.6)
  cadC (SO0936): transcriptional regulator-related protein
  SO0937: hypothetical protein
Operon nqrA-2-nqrB-2-nqrC-2-nqrD-1-nqrE-2-nqrF-2
  Site: CAGCGTGATTGCGATCGCATTT at -129 (score 4.3)
  nqrA-2 (SO1103): Na(+)-translocating NADH-quinone reductase subunit A (EC 1.6.5.-)
  nqrB-2 (SO1104): Na(+)-translocating NADH-quinone reductase subunit B (EC 1.6.5.-)
  nqrC-2 (SO1105): Na(+)-translocating NADH-quinone reductase subunit C (EC 1.6.5.-)
  nqrD-1 (SO1106): Na(+)-translocating NADH-quinone reductase subunit D (EC 1.6.5.-)
  nqrE-2 (SO1107): Na(+)-translocating NADH-quinone reductase subunit E (EC 1.6.5.-)
  nqrF-2 (SO1108): Na(+)-translocating NADH-quinone reductase subunit F (EC 1.6.5.-)
Operon SO4606-SO4607-coxG-SO4609
  Site: AGAAGTGATCTTGATCAATTTT at -317 (score 4.2)
  SO4606: cytochrome c oxidase polypeptide II (EC 1.9.3.1)
  SO4607: cytochrome c oxidase polypeptide I (EC 1.9.3.1)
  coxG (SO4608): cytochrome oxidase biogenesis protein Cox11-CtaG, copper delivery to Cox1
  SO4609: cytochrome c oxidase polypeptide III (EC 1.9.3.1)
Operon fadI-fadJ
  Site: AAGTTAGAATCAGATCACACTT at -131 (score 3.9)
  fadI (SO3089): 3-ketoacyl-CoA thiolase (EC 2.3.1.16)
  fadJ (SO3088): Enoyl-CoA hydratase (EC 4.2.1.17) / Delta(3)-cis-delta(2)-trans-enoyl-CoA isomerase (EC 5.3.3.8) / 3-hydroxyacyl-CoA dehydrogenase (EC 1.1.1.35) / 3-hydroxybutyryl-CoA epimerase (EC 5.1.2.3)
Operon SO4134
  Site: AATATTGATCCAGATCACGTTT at -91 (score 4.7)
  SO4134: Protein of unknown function DUF465
Operon SO2586-SO2585-SO2584
  Site: GTTAGTGATAGCGATCACAAAC at -177 (score 4.1)
  SO2586: inactive homolog of metal-dependent proteases, putative molecular chaperone
  SO2585: hypothetical protein
  SO2584: Tlr1621 protein
Operon SO0439
  Site: ATACGTGATCTGACGCACATCA at -34 (score 4.4)
  SO0439: hypothetical protein
Operon SO3552-SO3551-SO3550
  Site: TTGTGTGATCATAGTTGCAAAA at -152 (score 4.1)
  SO3552: Von Willebrand factor type A domain protein
  SO3551: RNA polymerase sigma-70 factor, ECF subfamily
  SO3550: hypothetical protein
Operon SO1328
  Site: AAAATCGATTTTGCTCACACAA at -109 (score 4)
  SO1328: transcriptional regulator, LysR family
Operon SO3914-piuC
  Site: AACAGTGATGCTGATTAAATTA at -136 (score 4)
  SO3914: ferrichrome-iron receptor
  piuC (SO3913): iron-uptake factor PiuC
Operon SO3395
  Site: AGATGTGATCGGTTGCGCGAAT at -257 (score 4.1)
  SO3395: hypothetical protein
Operon SO4504-SO4505-SO4506-SO4507-SO4508-SO4509-fdhB-1-SO4511
  Site: TTTGATGATCCACTTCAAACTA at -130 (score 4)
  SO4504: hypothetical protein
  SO4505: hypothetical protein probably related to Formate dehydrogenase function
  SO4506: iron-sulfur cluster-binding protein
  SO4507: putative formate dehydrogenase-specific chaperone
  SO4508: formate dehydrogenase subunit or accessory protein
  SO4509: formate dehydrogenase-O, major subunit (EC 1.2.1.2)
  fdhB-1 (SO4510): formate dehydrogenase-O, iron-sulfur subunit (EC 1.2.1.2); putative formate dehydrogenase iron-sulfur subunit (EC 1.2.1.2)
  SO4511: formate dehydrogenase -O, gamma subunit (EC 1.2.1.2)
Operon SO0355-SO0354
  Site: TTATTTGCGCTACATCACAAAA at -84 (score 4.4)
  SO0355: long-chain-fatty-acid--CoA ligase (EC 6.2.1.3)
  SO0354: inner membrane protein YrbG, predicted calcium/sodium:proton antiporter
Operon SO1278
  Sites: CATTGTGAGTTGAGTCATATTT at -297 (score 4.4); TAATGGGAGCGTCATCACACTC at -189 (score 4); TAAAATGAACTAGATCAAAATA at -57 (score 4.1)
  SO1278: methyl-accepting chemotaxis protein
Operon napD-napA-napG-napH-napB
  Sites: TAATGTGATTGGTATAAACCTC at -260 (score 3.9); AACTTTGATCCCGATCGACTAT at -150 (score 3.9)
  napD (SO0849): periplasmic nitrate reductase component NapD
  napA (SO0848): periplasmic nitrate reductase precursor (EC 1.7.99.4)
  napG (SO0847): ferredoxin-type protein NapG (periplasmic nitrate reductase)
  napH (SO0846): polyferredoxin NapH (periplasmic nitrate reductase)
  napB (SO0845): nitrate reductase cytochrome c550-type subunit
Operon SO1415
  Sites: GTATTTGAAGTAACTCACAAAG at -135 (score 3.8); AGGTGTGACCTTTATCCCGATT at -94 (score 4)
  SO1415: transcriptional regulator, TetR family
Operon SO1419-SO1420
  Site: AAGTGTTAGCTAACTCATAGAT at -117 (score 3.9)
  SO1419: lipoprotein, putative
  SO1420: outer membrane porin, putative
Operon SO1389
  Site: AACTGTTAGCTTTATCACTCAA at -150 (score 3.8)
  SO1389: ROK family protein, in a cluster with chitinase
Operon SO1388
  Site: TTGAGTGATAAAGCTAACAGTT at -232 (score 4.1)
  SO1388: Xaa-Pro aminopeptidase (EC 3.4.11.9)
Operon SO4019
  Site: GATATTGATACAAATCACATTT at -233 (score 4.2)
  SO4019: DNA helicase
Operon deoA-deoB-deoD-2
  Site: AAGTGTGACCTAAATCTAGTTG at -135 (score 3.9)
  deoA (SO1218): thymidine phosphorylase (EC 2.4.2.4)
  deoB (SO1219): phosphopentomutase (EC 5.4.2.7)
  deoD-2 (SO1221): purine nucleoside phosphorylase (EC 2.4.2.1)
Operon petA-petB-petC-sspA-sspB
  Sites: CACTATGATCTGCTTCTAATTT at -132 (score 3.7); TAATGAGCCCCGCTTCAAACTT at -103 (score 3.7)
  petA (SO0608): ubiquinol-cytochrome C reductase iron-sulfur subunit (EC 1.10.2.2)
  petB (SO0609): ubiquinol--cytochrome c reductase, cytochrome B subunit (EC 1.10.2.2)
  petC (SO0610): ubiquinol cytochrome C oxidoreductase, cytochrome C1 subunit
  sspA (SO0611): stringent starvation protein A
  sspB (SO0612): stringent starvation protein B
Operon SO1613
  Site: TTCCTTGATTTAGCTCACACTC at -75 (score 4)
  SO1613: hypothetical protein
Operon icd
  Site: AAATGTGATCTACACCTAAATG at -199 (score 4.1)
  icd (SO2629): isocitrate dehydrogenase [NADP] (EC 1.1.1.42); monomeric isocitrate dehydrogenase [NADP] (EC 1.1.1.42)
Operon SO0141
  Site: TTTCGTGAGCTAGATTAGATAT at -161 (score 4.1)
  SO0141: sensory box/GGDEF family protein
Operon SO1689
  Site: AAGTGTGATACTTGCCACAAAA at -96 (score 4.5)
  SO1689: lead, cadmium, zinc and mercury transporting ATPase (EC 3.6.3.3) (EC 3.6.3.5); copper-translocating P-type ATPase (EC 3.6.3.4)
Operon ycbW
  Sites: TATTTTGATATTGAATAAAATA at -63 (score 3.8); TGATGTGCCAGTGTTCAAATAG at -34 (score 3.8); TTATGTTATTATTGCCGCAAAA at -2 (score 3.7)
  ycbW (SO2591): probable membrane protein YcbW
Operon SO2797
  Site: TTATGAGAGCAGAATCACATTT at -70 (score 4.5)
  SO2797: glutaredoxin
Operon pckA
  Site: CTCAATGATCCAGCTCACACTT at -150 (score 3.8)
  pckA (SO0162): phosphoenolpyruvate carboxykinase [ATP] (EC 4.1.1.49)
Operon sfcA
  Site: TTACGTGACCTATAGCACGTCT at -66 (score 4)
  sfcA (SO3855): NAD-dependent malic enzyme (EC 1.1.1.38)
Operon SO3987
  Site: TCTTGTGAGCGAGTTCACGCCT at -83 (score 3.9)
  SO3987: hypothetical protein
Operon yhgI
  Site: AATCGTGATCACTATGGCAAAA at -129 (score 3.9)
  yhgI (SO4619): NfuA Fe-S protein maturation
Operon SO4118-mshH-mshI
  Sites: TATTGTAATTTAGTCAACATTT at -318 (score 4.4); AAATGTGACCTAATTGACGTAT at -132 (score 4.3)
  SO4118: NADP-dependent malic enzyme (EC 1.1.1.40)
  mshH (SO4116): MSHA biogenesis protein MshH, GGDEF:EAL domain protein
  mshI (SO4114.2): MSHA biogenesis protein MshI
Operon SO3776
  Site: CAATGTGAGCGGCTTCAAAATG at -137 (score 4.2)
  SO3776: hypothetical protein
Operon rplY
  Site: AAGTGTGATCAAGATCACGTGT at -95 (score 4.4)
  rplY (SO2112): LSU ribosomal protein L25p
Operon fkpA
  Site: TAGAGTGAAATTAATCACAGTT at -119 (score 4.3)
  fkpA (SO1065): FKBP-type peptidyl-prolyl cis-trans isomerase FkpA precursor (EC 5.2.1.8)
Operon SO3774
  Site: TATAGTGTTGTCCGTCACATTT at -146 (score 4.4)
  SO3774: proline dehydrogenase (EC 1.5.99.8) (Proline oxidase) / delta-1-pyrroline-5-carboxylate dehydrogenase (EC 1.5.1.12)
Operon SO3797
  Site: TTTTGTTATACTCGTCACCTTT at -53 (score 4.5)
  SO3797: probable collagenase (EC 3.4.24.3)
Operon serA-SO0861
  Site: TTATGCGATATTGTTCTCATTT at -145 (score 4.7)
  serA (SO0862): D-3-phosphoglycerate dehydrogenase (EC 1.1.1.95)
  SO0861: folate-dependent protein for Fe/S cluster synthesis/repair in oxidative stress
Operon SO3553
  Site: TTTTGCAACTATGATCACACAA at -70 (score 3.9)
  SO3553: putative sulfate permease
Operon miaE
  Sites: CTGTGTGATCAGGATCTCAGTT at -151 (score 4.3); TTGAGTGATCCCATGCAACAAT at -12 (score 3.7)
  miaE (SO1788): tRNA-(ms[2]io[6]A)-hydroxylase (EC 1.-.-.-)
Operon nrfA
  Sites: AAGTGTGAACAACAACACTATT at -149 (score 3.9); CATTTTGATCTAGCGCAAACTT at -126 (score 4.1)
  nrfA (SO3980): cytochrome c552 precursor (EC 1.7.2.2)
Operon SO3682-SO3681-Shewana3_3248
  Site: TTGCGTGATTTTGTGCAAGCAT at -109 (score 3.8)
  SO3682: hypothetical protein
  SO3681: universal stress protein family
  Shewana3_3248 (SO3680): UspA domain-containing protein
Operon SO2111
  Site: ACACGTGATCTTGATCACACTT at -79 (score 4.8)
  SO2111: hypothetical protein
Operon apbE
  Site: ATCTATGAGTTAGCTAACACTT at -91 (score 3.8)
  apbE (SO1418): thiamin biosynthesis lipoprotein ApbE
Operon SO2427
  Site: AAGTGTGATTAAAATCACACTT at -319 (score 5.1)
  SO2427: TonB-dependent receptor
Operon SO3119
  Site: AATAGTGATAAAGATCGCGTTT at -166 (score 4.5)
  SO3119: hypothetical protein
Operon moaA-moaC-moaD-moaE-modA-modB-modC
  Site: TTGGGTGAGCACTGTCACAGAT at -220 (score 3.8)
  moaA (SO4452): molybdenum cofactor biosynthesis protein MoaA
  moaC (SO4451): molybdenum cofactor biosynthesis protein MoaC
  moaD (SO4450): molybdenum cofactor biosynthesis protein MoaD
  moaE (SO4449): molybdenum cofactor biosynthesis protein MoaE
  modA (SO4448): molybdenum ABC transporter, substrate-binding protein (TC 3.A.1.8.1)
  modB (SO4447): molybdenum transport system permease protein ModB (TC 3.A.1.8.1)
  modC (SO4446): molybdenum transport ATP-binding protein ModC (TC 3.A.1.8.1)
Operon SO3120
  Site: AAACGCGATCTTTATCACTATT at -186 (score 4.3)
  SO3120: oxidoreductase, Gfo/Idh/MocA family
Operon scyA
  Sites: CAATTTGATATGGTTCCAATAA at -234 (score 4); TGCTGAGATTCTAATCACAAAA at -125 (score 4.1)
  scyA (SO0264): cytochrome c-type protein
Operon argR
  Site: ATGTGTGACATGGATCTAATTT at -266 (score 4.5)
  argR (SO0769): arginine pathway regulatory protein ArgR, repressor of arg regulon
Operon SO2806
  Site: TCTTGTGAATTGAGTCACATAG at -95 (score 4.3)
  SO2806: hypothetical protein
Operon acnB
  Site: GAGTGTGACCTGATTCATACTT at -141 (score 4.1)
  acnB (SO0432): aconitate hydratase 2 (EC 4.2.1.3) @ 2-methylisocitrate dehydratase (EC 4.2.1.99)
Operon SO2858-SO2857-SO2856-SO2855-SO2854
  Site: TATTGTGAGTAAGTTCGCAAAT at -105 (score 4.8)
  SO2858: hypothetical protein
  SO2857: sodium solute symporter family protein
  SO2856: predicted signal-transduction protein containing cAMP-binding and CBS domains
  SO2855: DNA polymerase III epsilon subunit (EC 2.7.7.7)
  SO2854: hypothetical protein
Operon SO4139
  Site: TTACATGATACGCTTCACAATG at -162 (score 4.3)
  SO4139: tetratricopeptide repeat family protein
Operon cydA-cydB
  Site: TAGTGTGACTAGGGTCTCAGTA at -203 (score 4.2)
  cydA (SO3286): cytochrome d ubiquinol oxidase, subunit I, CydA
  cydB (SO3285): cytochrome d ubiquinol oxidase, subunit II, CydB
Operon narQ-narP
  Sites: AAGTTTGCGCTAGATCAAAATG at -174 (score 3.7); AATAGTGTTGTTGTTCACACTT at -151 (score 4.5)
  narQ (SO3981): Nitrate/nitrite sensor protein (EC 2.7.3.-)
  narP (SO3982): Nitrate/nitrite response regulator protein
Operon udp
  Site: TTCTGTGATCAAGTTAACCTTC at -92 (score 4.1)
  udp (SO4133): Uridine phosphorylase (EC 2.4.2.3)
Operon SO0544-SO0544.1
  Site: TTTTGTGATTTAGCGCATAACG at -141 (score 4)
  SO0544: sensory box histidine kinase
  SO0544.1: response regulator receiver protein
Operon SO0543
  Site: CGTTATGCGCTAAATCACAAAA at -192 (score 3.7)
  SO0543: hypothetical protein
Operon SO2757
  Site: ATTTAAGACCAATATCACATTT at -225 (score 4.2)
  SO2757: Histidine permease YuiF
Operon feoA-feoB
  Site: CATAGAGATTTTTGTCACATAA at -153 (score 4)
  feoA (SO1783): Ferrous iron transport protein A
  feoB (SO1784): Ferrous iron transport protein B
Operon sel1
  Site: TTTAGTGATATTAGTCAACTAA at -267 (score 4.2)
  sel1 (SO0625): Sel1 domain protein repeat-containing protein precursor
Operon cdd
  Site: AAACGCGAACTAACTCGCATTT at -82 (score 4.1)
  cdd (SO2791): cytidine deaminase (EC 3.5.4.5)
Operon icd
  Site: ATTCGTGATATTGCTCACTATT at -149 (score 4.7)
  icd (SO1538): Isocitrate dehydrogenase [NAD] (EC 1.1.1.41)
Operon cyaA
  Site: AAGTGTGATGGACCTCTCATTT at -91 (score 5)
  cyaA (SO4312): Adenylate cyclase (EC 4.6.1.1)
Operon cctA
  Site: TTACATGATGCAGCGCACATTT at -184 (score 4.4)
  cctA (SO2727): cytochrome c3
Operon engB
  Site: TAATGTGATCGGGGTAATATTT at -96 (score 4.7)
  engB (SO4667): GTP-binding protein EngB
Operon cytcB
  Site: AAATATTACCCCGATCACATTA at -95 (score 4.4)
  cytcB (SO4666): Cytochrome c4
Operon SO1410
  Sites: TGGCGTGATCCAATTCACCTTT at -122 (score 4.5); TATTGTTAGTCACGTAACAAAA at -82 (score 4.1)
  SO1410: conserved domain protein
Operon SO4154
  Sites: AATTGTGCATTAGTTAATCTAT at -69 (score 3.7); TAATTTGATATGTATCATATAA at -9 (score 4.9)
  SO4154: transcriptional regulator, LysR family
Operon nhaD
  Site: CAATGTGATTGCTATCAACATA at -278 (score 4.3)
  nhaD (SO0935): Na+/H+ antiporter NhaD type
Operon lpdA
  Site: TATTGTGATCAGTATCAAACAC at -113 (score 4.7)
  lpdA (SO0426): Dihydrolipoamide dehydrogenase (EC 1.8.1.4)
Operon lipB-lipA
  Site: AAGTGTGATCTATCTTACATTT at -68 (score 5.1)
  lipB (SO1162): Octanoate-[acyl-carrier-protein]-protein-N-octanoyltransferase
  lipA (SO1161): Lipoate synthase
Operon mtrC-mtrA-mtrB
  Sites: TGTTGTTTTTTTGCTCTCAATT at -248 (score 3.7); TAGAAAGATCCAAGTCACACAT at -190 (score 3.5)
  mtrC (SO1778): surface localized decaheme cytochrome c lipoprotein, MtrC
  mtrA (SO1777): periplasmic decaheme cytochrome c, MtrA
  mtrB (SO1776): outer membrane protein, MtrB
Operon rpsT
  Site: TTAGGTGATTCATCTCAAAAAA at -225 (score 4.5)
  rpsT (SO3537): SSU ribosomal protein S20p
Operon SO4003
  Site: TAAGGTGAGACTGCGCAAAATA at -165 (score 3.7)
  SO4003: response regulator
Operon ygbA
  Site: TTTTGTGCGCACCTTCATAAAT at -97 (score 4.1)
  ygbA (SO0324): nitrosative stress induced protein
Operon SO4138
  Site: CATTGTGAAGCGTATCATGTAA at -96 (score 4.2)
  SO4138: hypothetical protein
Operon fumB
  Site: AAATGTGATGTAGCCCAAAAAG at -105 (score 4.6)
  fumB (SO2222): Fumarate hydratase class I, aerobic (EC 4.2.1.2)
Operon SO3553-purE-purK-SO3556
  Site: TTTTGCAACTATGATCACACAA at -70 (score 3.9)
  SO3553: putative sulfate permease
  purE (SO3554): phosphoribosylaminoimidazole carboxylase catalytic subunit (EC 4.1.1.21)
  purK (SO3555): phosphoribosylaminoimidazole carboxylase ATPase subunit (EC 4.1.1.21)
  SO3556: cyclic nucleotide phosphodiesterase, putative
Operon SO4700
  Site: AAAAGTGAGCCAGTTCTCAATT at -154 (score 4.5)
  SO4700: hypothetical protein
Operon fdrC-frdA-frdB
  Site: ATTTGTGAGCGATATTAATTTT at -79 (score 3.9)
  fdrC (SO0397): fumarate reductase cytochrome b subunit
  frdA (SO0398): succinate dehydrogenase flavoprotein subunit (EC 1.3.99.1)
  frdB (SO0399): succinate dehydrogenase iron-sulfur protein (EC 1.3.99.1)
Operon prlC
  Site: AATTGAGAACTGGCTCACTTTT at -136 (score 4.2)
  prlC (SO4699): Oligopeptidase A (EC 3.4.24.70)
Operon SO3553-purE-purK-SO3556
  Site: TTTTGCAACTATGATCACACAA at -70 (score 3.9)
  SO3553: putative sulfate permease
  purE (SO3554): phosphoribosylaminoimidazole carboxylase catalytic subunit (EC 4.1.1.21)
  purK (SO3555): phosphoribosylaminoimidazole carboxylase ATPase subunit (EC 4.1.1.21)
  SO3556: cyclic nucleotide phosphodiesterase, putative
Operon cadC-SO0941
  Site: TAATGTGAGCGAAGGCACGATA at -246 (score 4.3)
  cadC (SO0940): transcriptional regulator-related protein
  SO0941: hypothetical protein
Operon resA-SO2101-SO2102-apbE-SO2104-SO2105
  Site: ATTATTGATGCATATCAAGAAT at -265 (score 4.1)
  resA (SO2100): C-type cytochrome biogenesis protein ResA (thioredoxin)
  SO2101: lipoprotein, putative
  SO2102: hypothetical protein
  apbE (SO2103): thiamin biosynthesis lipoprotein ApbE
  SO2104: DNA-binding response regulator for Quinone-reactive Ni/Fe-hydrogenase
  SO2105: Signal transduction histidine kinase for Quinone-reactive Ni/Fe-hydrogenase ## FIG-predicted
Operon fadD1
  Site: TTATGTGATGATGATCAAAATT at -155 (score 5.1)
  fadD1 (SO2581): Long-chain-fatty-acid--CoA ligase (EC 6.2.1.3)
Operon SO2010
  Site: TTTTGTGATCTTCGTCACTGTA at -70 (score 4.7)
  SO2010: hypothetical protein
Operon hmgA
  Site: AATTGATAAGAAGATCACAGTA at -92 (score 3.8)
  hmgA (SO1963): Homogentisate 1,2-dioxygenase (EC 1.13.11.5)
Operon SO0572
  Site: TATTTTGACTCAAGTCAAAATT at -102 (score 4.4)
  SO0572: enoyl-CoA hydratase (EC 4.2.1.17)
Operon SO3699.1
  Site: AAGTGTTACACCTATCCCATAT at -183 (score 4)
  SO3699.1: hypothetical protein
Operon SO4131
  Sites: TTATGTGATTTTCACAACAACA at -199 (score 4.1); AATTGTAAATTTTTGCATATAT at -157 (score 3.8)
  SO4131: nucleoside-binding outer membrane protein
Operon hutC-hutU-hutH
  Site: TTATGTGAGCTAGCTTGTATTT at -151 (score 4.1)
  hutC (SO0096): histidine utilization repressor
  hutU (SO0097): urocanate hydratase (EC 4.2.1.49)
  hutH (SO0098): histidine ammonia-lyase (EC 4.3.1.3)
Operon cydD-cydC-cyaB
  Site: TTTATTGATCAGCATCGCATTT at -191 (score 4.4)
  cydD (SO3780): Transport ATP-binding protein CydD
  cydC (SO3779): Transport ATP-binding protein CydC
  cyaB (SO3778): adenylate cyclase CyaB, putative
Operon crp
  Site: TTAGTTGACTAATATCACTAAA at -174 (score 3.5)
  crp (SO0624): Cyclic AMP receptor protein Crp
Operon hyaA-hyaB-hydC-hyaD-hyaE-hyaF
  Site: ATTCTTGATATGCATCAATAAT at -105 (score 4)
  hyaA (SO2099): Quinone-reactive Ni/Fe-hydrogenase small chain precursor (EC 1.12.5.1)
  hyaB (SO2098): Quinone-reactive Ni/Fe-hydrogenase large chain (EC 1.12.5.1)
  hydC (SO2097): Ni,Fe-hydrogenase I cytochrome b subunit
  hyaD (SO2096): Hydrogenase maturation protease (EC 3.4.24.-)
  hyaE (SO2095): NiFe hydrogenase assembly chaperone, HyaE
  hyaF (SO2094): NiFe hydrogenase assembly protein, HypF
Operon SO4570-nrfD-2
  Site: ATTTGTGAGCTAGTTAGAATTA at -207 (score 4.4)
  SO4570: conserved domain protein
  nrfD-2 (SO4568): nitrite reductase, quinol dehydrogenase component, NrfD
Operon hmgR
  Site: TACTGTGATCTTCTTATCAATT at -148 (score 4.4)
  hmgR (SO1965): Tyrosine degradation transcriptional regulator, LysR family
Operon frdC1-fdrC2-frdA-frdB
  Sites: TTTTGTGATCATCTTCTAAGAG at -144 (score 4); ATTTGTGAGCGATATTAATTTT at -79 (score 3.9)
  frdC1 (SO0396): Fumarate reductase cytochrome b subunit
  fdrC2 (SO0397): Fumarate reductase cytochrome b subunit
  frdA (SO0398): Succinate dehydrogenase flavoprotein subunit (EC 1.3.99.1)
  frdB (SO0399): Succinate dehydrogenase iron-sulfur protein (EC 1.3.99.1)
Operon ccoN-ccoO-ccoQ-ccoP
  Sites: TTTTTTGACATGGCTCAAGTAT at -173 (score 4.3); AAATGTGAAGGATAACGCATTG at -125 (score 4.1)
  ccoN (SO2364): Cbb3-type cytochrome c oxidase, subunit I, CcoN
  ccoO (SO2363): Cbb3-type cytochrome c oxidase, subunit II, CcoO
  ccoQ (SO2362): Cbb3-type cytochrome c oxidase, subunit IV, CcoQ
  ccoP (SO2361): Cbb3-type cytochrome c oxidase, subunit III, CcoP
Operon SO4232
  Site: AAAAGTGATTTTCGTCACTAAA at -202 (score 4.4)
  SO4232: long-chain fatty acid transport protein
Operon phhA-phhB
  Site: AACTGTGAGGGAGTTAACAAAA at -75 (score 4.5)
  phhA (SO1666): Phenylalanine-4-hydroxylase (EC 1.14.16.1)
  phhB (SO1667): Pterin-4-alpha-carbinolamine dehydratase (EC 4.2.1.96)
Operon ompW
  Sites: TAGCGTGATTTGGATCTCAATG at -161 (score 4.4); AATTTTGATTTGGATCAATAAT at -110 (score 4.4)
  ompW (SO1673): outer membrane protein W precursor
Operon fahA-maiA
  Site: AAATGTGATTTTGTTCACGCTA at -200 (score 5.1)
  fahA (SO1670): Fumarylacetoacetate hydrolase family protein
  maiA (SO1671): Maleylacetoacetate isomerase (EC 5.2.1.2)
Operon fadB-fadA
  Site: CTTTGTGCAGTGTATCACAAAG at -210 (score 4.1)
  fadB (SO0021): enoyl-CoA hydratase (EC 4.2.1.17) / delta(3)-cis-delta(2)-trans-enoyl-CoA isomerase (EC 5.3.3.8) / 3-hydroxyacyl-CoA dehydrogenase (EC 1.1.1.35) / 3-hydroxybutyryl-CoA epimerase (EC 5.1.2.3)
  fadA (SO0020): 3-ketoacyl-CoA thiolase (EC 2.3.1.16) @ acetyl-CoA acetyltransferase (EC 2.3.1.9)
Operon SO1064-slyX-def-2-SO1061-spaP-SO1059
  Site: AACTGTGATTAATTTCACTCTA at -56 (score 4.4)
  SO1064: FOG: WD40 repeat
  slyX (SO1063): protein SlyX
  def-2 (SO1062): peptide deformylase (EC 3.5.1.88)
  SO1061: TPR domain protein
  spaP (SO1060): Putative lipoprotein
  SO1059: membrane alanine aminopeptidase N (EC 3.4.11.2)
Operon yfiA-2
  Site: AAGTGTGATTTAACTCTCGTTT at -78 (score 4.7)
  yfiA-2 (SO3422): Ribosome hibernation protein YfiA
Operon SO1787
  Site: AACTGAGATCCTGATCACACAG at -149 (score 4.2)
  SO1787: probable membrane protein YPO2362
Operon purH-purD
  Site: TATTGTGAAATCGCGCAGAAAA at -180 (score 4.1)
  purH (SO0442): IMP cyclohydrolase (EC 3.5.4.10) / Phosphoribosylaminoimidazolecarboxamide formyltransferase (EC 2.1.2.3)
  purD (SO0441): Phosphoribosylamine--glycine ligase (EC 6.3.4.13)
Operon purT
  Site: TAGCTTGATCAAAAACACAGTT at -161 (score 3.8)
  purT (SO3613): phosphoribosylglycinamide formyltransferase 2 (EC 2.1.2.-)
Operon hemB-1
  Site: GTTTGTGATCGCTATCACTAAC at -197 (score 4)
  hemB-1 (SO2587): porphobilinogen synthase (EC 4.2.1.24)
Operon chaA
  Site: AAAAGTGATCAAGCTCAAACAT at -118 (score 4.6)
  chaA (SO1001): calcium/proton antiporter
Operon mviN-ribF-ileS-lspA-fkbP-2-lytB-pilV-pilW-pilX-pilY1-pilE
  Site: TTTTTTGAGATGAATCACCTAA at -49 (score 4.5)
  mviN (SO3534): proposed peptidoglycan lipid II flippase MurJ
  ribF (SO3533): riboflavin kinase (EC 2.7.1.26) / FMN adenylyltransferase (EC 2.7.7.2)
  ileS (SO3532): isoleucyl-tRNA synthetase (EC 6.1.1.5)
  lspA (SO3531): lipoprotein signal peptidase (EC 3.4.23.36)
  fkbP-2 (SO3530): FKBP-type peptidyl-prolyl cis-trans isomerase slpA (EC 5.2.1.8)
  lytB (SO3529): 4-hydroxy-3-methylbut-2-enyl diphosphate reductase (EC 1.17.1.2)
  pilV (SO3528): type IV fimbrial biogenesis protein PilV
  pilW (SO3527): type IV fimbrial biogenesis protein PilW
  pilX (SO3526): type IV fimbrial biogenesis protein PilX
  pilY1 (SO3525): type IV fimbrial biogenesis protein PilY1
  pilE (SO3524): type IV pilus biogenesis protein PilE
Operon SO1326
  Site: AATAGTGATTTTTATTGCAAAT at -294 (score 4.3)
  SO1326: COG1242: Predicted Fe-S oxidoreductase
Operon mtrD-mtrE-mtrF-omcA
  Site: TTATGTGACAAAAATCTCTATG at -339 (score 3.8)
  mtrD (SO1782): periplasmic decaheme cytochrome c, MtrD
  mtrE (SO1781): outer membrane protein, MtrE
  mtrF (SO1780): surface localized decaheme cytochrome c lipoprotein, MtrF
  omcA (SO1779): surface localized decaheme cytochrome c lipoprotein, OmcA
Operon omp35
  Site: AAATGTGTTAAACCACACAAAA at -67 (score 4.1)
  omp35 (SO3896): outer membrane porin
Operon SO2535
  Site: TTTGTTGATTGCGATCACAATT at -194 (score 4.4)
  SO2535: Predicted glutamine amidotransferase
Operon SO3890
  Site: CCATGTGATCTGGTTCAAATTT at -196 (score 4.6)
  SO3890: methyl-accepting chemotaxis protein
Operon phk
  Site: AATTTGGATGCAGAACACATTT at -95 (score 4.2)
  phk (SO3542): Xylulose-5-phosphate phosphoketolase (EC 4.1.2.9)
Operon SO4126
  Site: TTAATTGACCTAAATCAAACTT at -92 (score 4.1)
  SO4126: hypothetical protein
Operon ydhD
  Site: ATTTGTGATGTGAATCATTGTT at -157 (score 4.5)
  ydhD (SO2880): Probable monothiol glutaredoxin ydhD
Operon cyaC
  Site: TGTATTGATCCAGATCACAAAT at -162 (score 4.7)
  cyaC (SO1329): Adenylate cyclase (EC 4.6.1.1)
Operon yfiA-1
  Site: TTCTTTGATAGGTCTCACATTT at -142 (score 4.7)
  yfiA-1 (SO3403): ribosomal subunit interface protein
Operon hemC-hemD-hemX-hemY
  Sites: GATTGTGCTCATGTTAACACTT at -172 (score 3.9); AAATGAGAGGTCCATCACACTT at -132 (score 4.5)
  hemC (SO4313): Porphobilinogen deaminase (EC 2.5.1.61)
  hemD (SO4314): Uroporphyrinogen-III synthase (EC 4.2.1.75)
  hemX (SO4315): Homolog of E. coli HemX protein
  hemY (SO4316): HemY domain-containing protein
Operon SO4743-deoR-glmS
  Site: AATTTTGATCTGTATCACGCAA at -164 (score 4.9)
  SO4743: ferrichrome-iron receptor
  deoR (SO4742): transcriptional regulator of glmS gene, DeoR family
  glmS (SO4741): glucosamine--fructose-6-phosphate aminotransferase [isomerizing] (EC 2.6.1.16)
Operon SO4519
  Site: TTTTGTTAAGCAGATCATGTTT at -214 (score 4.1)
  SO4519: sodium-dependent transporter
Operon SO0939-SO0938
  Sites: TACTGTGATCCCGTTAACCCAA at -382 (score 4.3); TATCGTGCCTTCGCTCACATTA at -217 (score 4.6)
  SO0939: split-soret diheme cytochrome c
  SO0938: hypothetical protein
Operon astC-astA-astD-SO0620
  Site: AACTGGTATTTTGATCACAATT at -142 (score 4)
  astC (SO0617): Acetylornithine aminotransferase (EC 2.6.1.11) / N-succinyl-L,L-diaminopimelate aminotransferase (EC 2.6.1.17) / Succinylornithine transaminase (EC 2.6.1.81)
  astA (SO0618): Arginine N-succinyltransferase (EC 2.3.1.109)
  astD (SO0619): Succinylglutamic semialdehyde dehydrogenase (EC 1.2.1.71)
  SO0620: FIG008480: hypothetical protein
Operon hcp-hcr
  Site: TAAAGTGATCTTTCTCTAAGAT at -124 (score 4.2)
  hcp (SO1363): Hydroxylamine reductase (EC 1.7.-.-)
  hcr (SO1364): Flavodoxin reductases (ferredoxin-NADPH reductases) family 1
Operon SO1414-SO1413
  Site: CTTTGTGAGTTACTTCAAATAC at -220 (score 4.3)
  SO1414: flavocytochrome c flavin subunit
  SO1413: flavocytochrome c heme subunit
Operon SO4142-SO4143-SO4144
  Site: GAAAGTGACACACCTCAAATAA at -121 (score 3.9)
  SO4142: cytochrome c family protein
  SO4143: hypothetical protein
  SO4144: octaheme tetrathionate reductase
Operon cytcB
  Site: AAATATTACCCCGATCACATTA at -95 (score 4.4)
  cytcB (SO4666): diheme cytochrome c4
Operon pepQ-SO0023-trkH-1-hemG
  Site: CTTTGTGATACACTGCACAAAG at -237 (score 4.4)
  pepQ (SO0022): Xaa-Pro dipeptidase PepQ (EC 3.4.13.9)
  SO0023: FIG000605: protein co-occurring with transport systems (COG1739)
  trkH-1 (SO0024): potassium uptake protein TrkH
  hemG (SO0025): protoporphyrinogen IX oxidase, oxygen-independent, HemG (EC 1.3.-.-)
Operon cymA
  Site: AAATGTCGCCTTGATCACATTT at -307 (score 4)
  cymA (SO4591): membrane anchored tetraheme cytochrome c, CymA
Operon mccA
  Sites: TAATGTGCTCTAGCGCAGATTT at -130 (score 4.3); TTTTTTGCTTTTTCTCTCATTC at -111 (score 3.8)
  mccA (SO0479): cytochrome c, putative
Operon SO3406-SO3407-SO3408
  Site: ATTTGTGCACAGCATCAACAAA at -298 (score 3.8)
  SO3406: FIG024006: iron uptake protein
  SO3407: FIG138928: iron-regulated membrane protein
  SO3408: FIG016502: iron uptake protein
Operon SO4018
  Site: AAATGTGATTTGTATCAATATC at -158 (score 4.4)
  SO4018: hypothetical protein
Operon lldP-dldD
  Sites: TTAAGTGACACCGATCACAGTT at -262 (score 4.6); CAAAATGATCTAGATCATATAA at -180 (score 4.2)
  lldP (SO1522): L-lactate permease
  dldD (SO1521): D-lactate dehydrogenase, Fe-S protein, FAD/FMN-containing
Operon ilvC
  Site: TATAGTGACTTCAATCACAACC at -86 (score 4)
  ilvC (SO4349): Ketol-acid reductoisomerase (EC 1.1.1.86)
Operon mdh
  Site: AAATTAGATCCATGTCACACAT at -47 (score 4.3)
  mdh (SO0770): malate dehydrogenase (EC 1.1.1.37)
Operon sodB
  Site: AACAATGATTCACATCACAAAT at -91 (score 4.3)
  sodB (SO2881): superoxide dismutase [Fe] (EC 1.15.1.1)
Operon fadE2
  Site: AATTGTGATCGCAATCAACAAA at -72 (score 4.8)
  fadE2 (SO2536): Acyl-CoA dehydrogenase, short-chain specific (EC 1.3.99.2)
Operon SO2753
  Site: TTAAGTGATCTGCCTCACTTAA at -235 (score 4.7)
  SO2753: prolyl endopeptidase (EC 3.4.21.26)
Operon SO4520
  Site: AAACATGATCTGCTTAACAAAA at -172 (score 4.4)
  SO4520: Oxygen-independent coproporphyrinogen III oxidase, putative
Operon SO3090-SO3091-SO3092-SO3093-SO3094-SO3095
  Site: AAGTGTGATCTGATTCTAACTT at -165 (score 4.6)
  SO3090: MoxR-like ATPase in aerotolerance operon
  SO3091: Conserved hypothetical protein
  SO3092: hypothetical protein
  SO3093: von Willebrand factor type A domain protein
  SO3094: TPR domain protein in aerotolerance operon
  SO3095: hypothetical protein
Operon etfD
  Site: ATCTGTGACAGTGCTCACCCAA at -171 (score 4.3)
  etfD (SO4453): Electron transfer flavoprotein-ubiquinone oxidoreductase (EC 1.5.5.1)
